A KEGG ortholog group

Reactions catalysed
  Dimethyl sulfide + Menaquinone + H2O <=> Dimethyl sulfoxide + Menaquinol (R09501)

Pathways
  Sulfur metabolism (map00920)
  Metabolic pathways (map01100)
  Microbial metabolism in diverse environments (map01120)

Functional classification
  KEGG Orthology (KO) > Brite Hierarchies > Protein families: signaling and cellular processes > Transporters
  Transporters > Other transporters > Transmembrane electron carriers

The ortholog described above: dimethyl sulfoxide reductase iron-sulfur subunit
KEGG ortholog K00184
Symbol: dmsB

Cross-references
  COG: COG0437
  TC: 5.A.3.3.3

References
  Muller JA and DasSarma S. Genomic analysis of anaerobic respiration in the archaeon Halobacterium sp. strain NRC-1: dimethyl sulfoxide and trimethylamine N-oxide as terminal electron  acceptors. J Bacteriol 187:1659-67 (2005) doi:10.1128/JB.187.5.1659-1667.2005
